Reaction: geranygeranyl-diphosphate diphosphate-lyase (rhizathalene-A-forming)
KEGG reaction R11920

## Equation
Geranylgeranyl diphosphate <=> Rhizathalene A + Diphosphate

## Compounds
  Diphosphate (C00013, H4P2O7)
  Geranylgeranyl diphosphate (C00353, C20H36O7P2)
  Rhizathalene A (C21765, C20H32)

## Enzymes
  rhizathalene A synthase (EC 4.2.3.195)

## Orthologs
  rhizathalene A synthase (TPS08, K22467): Arabidopsis AT4G20210

## Cross-references
  RHEA: 55219
